Pathway: Glycosphingolipid biosynthesis - ganglio series
KEGG reference pathway map00604
Class: Metabolism > Glycan biosynthesis and metabolism

Glycosphingolipid biosynthesis, ganglio series, LacCer => GT3 (module M00069):
1. Lactosylceramide => GM3. Reaction R05937: CMP-N-acetylneuraminate + Lactosylceramide <=> CMP + GM3 [EC 2.4.3.9]. Catalysed by lactosylceramide alpha-2,3-sialyltransferase (sialyltransferase 9) (ST3GAL5, K03370). Genes: human ST3GAL5.
2. GM3 => GD3. Reaction R05940: CMP-N-acetylneuraminate + GM3 <=> CMP + GD3 [EC 2.4.3.8]. Catalysed by alpha-N-acetylneuraminate alpha-2,8-sialyltransferase (sialyltransferase 8A) (ST8SIA1, K03371). Genes: human ST8SIA1.
3. GD3 => GT3. Reaction R05947: CMP-N-acetylneuraminate + GD3 <=> CMP + GT3 [EC 2.4.3.8]. Catalysed by alpha-N-acetyl-neuraminate alpha-2,8-sialyltransferase (sialyltransferase 8E) (ST8SIA5, K03369); alpha-N-acetylneuraminate alpha-2,8-sialyltransferase (sialyltransferase 8A) (ST8SIA1, K03371). Genes: human ST8SIA5, ST8SIA1.

Further reactions:
Lactosylceramide => GA2. Reaction R05938: UDP-N-acetyl-D-galactosamine + Lactosylceramide <=> UDP + GA2 [EC 2.4.1.92]. Catalysed by (N-Acetylneuraminyl)-galactosylglucosylceramide N-acetylgalactosaminyltransferase (B4GALNT1, GALGT, K00725). Genes: human B4GALNT1.
GA2 => Asialo-GM1. Reaction R05956: UDP-D-galactose + GA2 <=> UDP + Asialo-GM1 [EC 2.4.1.62]. Catalysed by ganglioside galactosyltransferase (B3GALT4, K00715). Genes: human B3GALT4.
Asialo-GM1 => GM1b. Reaction R05957: CMP-N-acetylneuraminate + Asialo-GM1 <=> CMP + GM1b [EC 2.4.3.2]. Catalysed by beta-galactoside alpha-2,3-sialyltransferase (sialyltransferase 4A) (ST3GAL1, K00780); beta-galactoside alpha-2,3-sialyltransferase (sialyltransferase 4B) (ST3GAL2, K03368). Genes: human ST3GAL1, ST3GAL2.
GM1b => GD1c. Reaction R05958: CMP-N-acetylneuraminate + GM1b <=> CMP + GD1c. Catalysed by alpha-N-acetyl-neuraminate alpha-2,8-sialyltransferase (sialyltransferase 8E) (ST8SIA5, K03369). Genes: human ST8SIA5.
GM1b => GD1a. Reaction R05959: CMP-N-acetylneuraminate + GM1b <=> CMP + GD1a [EC 2.4.3.7]. Catalysed by N-acetylgalactosaminide alpha-2,6-sialyltransferase (sialyltransferase 7C) (ST6GALNAC3, K03373); N-acetylgalactosaminide alpha-2,6-sialyltransferase (sialyltransferase 7D) (ST6GALNAC4, K03374); N-acetylgalactosaminide alpha-2,6-sialyltransferase (sialyltransferase 7E) (ST6GALNAC5, K03375); N-acetylgalactosaminide alpha-2,6-sialyltransferase (sialyltransferase 7F) (ST6GALNAC6, K03376). Genes: human ST6GALNAC3, ST6GALNAC4, ST6GALNAC5, ST6GALNAC6.
GM3 => GM2. Reaction R05939: UDP-N-acetyl-D-galactosamine + GM3 <=> UDP + GM2 [EC 2.4.1.92]. Catalysed by (N-Acetylneuraminyl)-galactosylglucosylceramide N-acetylgalactosaminyltransferase (B4GALNT1, GALGT, K00725). Genes: human B4GALNT1.
GM2 => GM1. Reaction R05941: UDP-D-galactose + GM2 <=> UDP + GM1 [EC 2.4.1.62]. Catalysed by ganglioside galactosyltransferase (B3GALT4, K00715). Genes: human B3GALT4.
GM1 => GD1a. Reaction R05942: CMP-N-acetylneuraminate + GM1 <=> CMP + GD1a [EC 2.4.3.2, 2.4.99.2, 2.4.99.4]. Catalysed by beta-galactoside alpha-2,3-sialyltransferase (sialyltransferase 4A) (ST3GAL1, K00780); beta-galactoside alpha-2,3-sialyltransferase (sialyltransferase 4B) (ST3GAL2, K03368). Genes: human ST3GAL1, ST3GAL2.
GD1a => GT1a. Reaction R05943: CMP-N-acetylneuraminate + GD1a <=> CMP + GT1a [EC 2.4.3.-]. Catalysed by alpha-N-acetyl-neuraminate alpha-2,8-sialyltransferase (sialyltransferase 8E) (ST8SIA5, K03369). Genes: human ST8SIA5.
GD1a => GT1aalpha. Reaction R05945: CMP-N-acetylneuraminate + GD1a <=> CMP + GT1aalpha. Catalysed by N-acetylgalactosaminide alpha-2,6-sialyltransferase (sialyltransferase 7F) (ST6GALNAC6, K03376). Genes: human ST6GALNAC6.
GM1 <=> Fucosyl-GM1. Reaction R05944: GDP-L-fucose + GM1 <=> GDP + Fucosyl-GM1 [EC 2.4.1.-].
GM1 => GM2. Reaction R06010: GM1 + H2O <=> GM2 + D-Galactose [EC 3.2.1.23]. Catalysed by beta-galactosidase (GLB1, ELNR1, K12309). Genes: human GLB1; Arabidopsis BGAL17, BGAL2.
GM2 => GM3. Reaction R06004: GM2 + H2O <=> GM3 + N-Acetyl-D-galactosamine [EC 3.2.1.52]. Catalysed by hexosaminidase (HEXA_B, K12373). Genes: human HEXA, HEXB; Arabidopsis HEXO2, HEXO3, HEXO1.
GD3 => GD2. Reaction R05946: UDP-N-acetyl-D-galactosamine + GD3 <=> UDP + GD2 [EC 2.4.1.92]. Catalysed by (N-Acetylneuraminyl)-galactosylglucosylceramide N-acetylgalactosaminyltransferase (B4GALNT1, GALGT, K00725). Genes: human B4GALNT1.
GD2 => GD1b. Reaction R05948: UDP-D-galactose + GD2 <=> UDP + GD1b [EC 2.4.1.62]. Catalysed by ganglioside galactosyltransferase (B3GALT4, K00715). Genes: human B3GALT4.
GD1b => GT1b. Reaction R05949: CMP-N-acetylneuraminate + GD1b <=> CMP + GT1b [EC 2.4.3.2]. Catalysed by beta-galactoside alpha-2,3-sialyltransferase (sialyltransferase 4A) (ST3GAL1, K00780); beta-galactoside alpha-2,3-sialyltransferase (sialyltransferase 4B) (ST3GAL2, K03368). Genes: human ST3GAL1, ST3GAL2.
GT1b => GQ1b. Reaction R05950: CMP-N-acetylneuraminate + GT1b <=> CMP + GQ1b [EC 2.4.99.-]. Catalysed by alpha-N-acetyl-neuraminate alpha-2,8-sialyltransferase (sialyltransferase 8E) (ST8SIA5, K03369). Genes: human ST8SIA5.
GT1b => GQ1balpha. Reaction R05951: CMP-N-acetylneuraminate + GT1b <=> CMP + GQ1balpha. Catalysed by N-acetylgalactosaminide alpha-2,6-sialyltransferase (sialyltransferase 7F) (ST6GALNAC6, K03376). Genes: human ST6GALNAC6.
GT3 => GT2. Reaction R05952: UDP-N-acetyl-D-galactosamine + GT3 <=> UDP + GT2 [EC 2.4.1.92]. Catalysed by (N-Acetylneuraminyl)-galactosylglucosylceramide N-acetylgalactosaminyltransferase (B4GALNT1, GALGT, K00725). Genes: human B4GALNT1.
GT2 => GT1c. Reaction R05953: UDP-D-galactose + GT2 <=> UDP + GT1c [EC 2.4.1.62]. Catalysed by ganglioside galactosyltransferase (B3GALT4, K00715). Genes: human B3GALT4.
GT1c <=> GQ1c. Reaction R05954: CMP-N-acetylneuraminate + GT1c <=> CMP + GQ1c [EC 2.4.3.-].
GQ1c <=> GP1c. Reaction R05955: CMP-N-acetylneuraminate + GQ1c <=> CMP + GP1c [EC 2.4.99.-].

Other orthologs on the map:
MFS transporter, PAT family, solute carrier family 33 (acetyl-CoA transportor), member 1 (SLC33A1, ACATN, K03372) [EC 2.3.1.-]: human SLC33A1

Other compounds on the map:
GM2alpha (G00130)
GM1alpha (G00131)
GD1beta (G00132)
N-Acetylgalactosaminyl GM1b (G00167)
N-Acetylgalactosaminyl GD1a (G00168)
9-O-Acetylated GD3 (G00169)
9-O-Acetylated GT3 (G00170)

Modules:
Glycosphingolipid biosynthesis, ganglio series, LacCer => GT3 (M00069)

Related pathways:
Sphingolipid metabolism (map00600)

Cross-references:
GO: 0001574
